GND2 (SGD:S000003488)
GO-CAM causal activity model. Organism: Saccharomyces cerevisiae S288C.

Annotated activities:
- GND2 acts in pentose-phosphate shunt, oxidative branch [mutant phenotype: PMID 1328471]
- GND2 has phosphogluconate dehydrogenase (decarboxylating) activity [mutant phenotype: PMID 1328471]
Other statements:
- GND2 (located in plasma membrane) [high throughput direct assay: PMID 16622836]